PCC1 (SGD:S000028512)
Organism: Saccharomyces cerevisiae S288C
Type: Gene Ontology causal activity model

Annotated activities:
- PCC1 has chromatin DNA binding [PMID 16874308]
- PCC1 acts in positive regulation of transcription by RNA polymerase II (part of cellular response to pheromone) [PMID 16874308]
- PCC1 acts in telomere maintenance via recombination [PMID 23390378]
- PCC1 acts in tRNA threonylcarbamoyladenosine modification [PMID 21459853]
Other statements:
- PCC1 (located in chromatin) [PMID 16874308]
- PCC1 (part of EKC/KEOPS complex) [PMID 16874308]